ARG7, glutamate N-acetyltransferase (Saccharomyces cerevisiae S288c)
============================================================

Lipid-related gene in the LIPID MAPS Proteome Database (LMP007368). Gene ID 855084. UniProt Q04728.

Synonyms: ECM40
EC Number: 2.3.1.35
Biophysicochemical Properties: Kinetic parameters: KM=8.4 mM for glutamate {ECO:0000269 PubMed:17651682}; KM=2.8 mM for N-acetylornithine {ECO:0000269 PubMed:17651682};
Biophysicochemical Properties: Kinetic parameters: KM=8.4 mM for glutamate ; KM=2.8 mM for N-acetylornithine ;
Catalytic Activity: Acetyl-CoA + L-glutamate = CoA + N-acetyl-L- glutamate
Catalytic Activity: Acetyl-CoA + L-glutamate = CoA + N-acetyl-L- glutamate. {ECO:0000255 HAMAP-Rule:MF_03124}.
Catalytic Activity: N(2)-acetyl-L-ornithine + L-glutamate = L- ornithine + N-acetyl-L-glutamate. {ECO:0000255 HAMAP- Rule:MF_03124}.
Enzyme Regulation: Inhibited by ornithine
Enzyme Regulation: Inhibited by ornithine. {ECO:0000269 PubMed:9428669}.
Function: Catalyzes two activities which are involved in the cyclic version of arginine biosynthesis: the synthesis of acetylglutamate from glutamate and acetyl-CoA, and of ornithine by transacetylation between acetylornithine and glutamate
Function: Catalyzes two activities which are involved in the cyclic version of arginine biosynthesis: the synthesis of acetylglutamate from glutamate and acetyl-CoA, and of ornithine by transacetylation between acetylornithine and glutamate. {ECO:0000255 HAMAP-Rule:MF_03124, ECO:0000269 PubMed:9428669}.
Pathway: Amino-acid biosynthesis; L-arginine biosynthesis; L- ornithine and N-acetyl-L-glutamate from L-glutamate and N(2)- acetyl-L-ornithine (cyclic): step 1/1. {ECO:0000255 HAMAP- Rule:MF_03124}.
Pathway: Amino-acid biosynthesis; L-arginine biosynthesis; N(2)- acetyl-L-ornithine from L-glutamate: step 1/4. {ECO:0000255 HAMAP- Rule:MF_03124}.
Ptm: The alpha and beta chains are autoproteolytically processed from a single precursor protein within the mitochondrion
Ptm: The alpha and beta chains are autoproteolytically processed from a single precursor protein within the mitochondrion. {ECO:0000255 HAMAP-Rule:MF_03124, ECO:0000269 PubMed:10753950}.
Similarity: Belongs to the ArgJ family. {ECO:0000255 HAMAP- Rule:MF_03124}.
Subcellular Location: Mitochondrion matrix {ECO:0000255 HAMAP- Rule:MF_03124, ECO:0000269 PubMed:14576278}.
Subunit: Heterodimer of an alpha and a beta chain.
KEGG pathways: 2-Oxocarboxylic acid metabolism; Arginine and proline metabolism; Biosynthesis of amino acids; Biosynthesis of secondary metabolites; Metabolic pathways; Ornithine biosynthesis, glutamate => ornithine
BioCyc pathways: arginine biosynthesis; arginine biosynthesis II (acetyl cycle)
GO function: acetyl-CoA:L-glutamate N-acetyltransferase activity (IDA); glutamate N-acetyltransferase activity (IDA)
GO process: arginine biosynthetic process (TAS); ornithine biosynthetic process (IDA)
GO component: mitochondrial matrix (IDA)
Domains: ArgJ-like_dom; Arg_biosynth_ArgJ